One subsystem of iEC1372_W3110, a genome-scale metabolic model of Escherichia coli str. K-12 substr. W3110: 4 reactions and 4 genes.
The model file names no subsystems; reactions are grouped by the subsystem or pathway that their identifiers have in BiGG, VMH, KEGG or MetaCyc, so a group may be only a fragment of its pathway.

1. Glyoxalate carboligase, EC 4.1.1.47
   2 Glyoxylate + H+ → 2-Hydroxy-3-oxopropanoate + CO2  (cytosol)
   Genes: Y7U_RS02600

2. Glycerate kinase, EC 2.7.1.31
   ATP + (R)-Glycerate → 3-Phospho-D-glycerate + ADP + H+  (cytosol)
   Genes: Y7U_RS02630

3. Glycolate dehydrogenase (NAD), EC 1.1.1.79, 1.1.1.26, 1.1.1.29
   Glyoxylate + H+ + NADH → Glycolate + NAD+  (cytosol)
   Genes: Y7U_RS19380 or ghrA

4. Glycolate dehydrogenase (NADP), EC 1.1.1.79
   Glyoxylate + H+ + NADPH → Glycolate + NADP+  (cytosol)
   Genes: ghrA or Y7U_RS19380

Subsystem: Glyoxylate Metabolism